MNXR117587: TRM13

Reaction: S-adenosyl-L-homocysteine (MNXM1102167) + a 2'-O-methyladenosine4 in tRNAHis (MNXM18462) + H(+) (MNXM1) = S-adenosyl-L-methionine (MNXM1363767) + an adenosine4 in tRNAHis (MNXM18463)
Mass and charge balanced.
Compounds:
- S-adenosyl-L-homocysteine (MNXM1102167; chebi:57856), C14H20N6O5S, charge 0, SMILES NC1=NC=NC2=C1N=CN2[C@@H]1O[C@H](CSCC[C@H]([NH3+])C(=O)[O-])[C@@H](O)[C@H]1O
- a 2'-O-methyladenosine4 in tRNAHis (MNXM18462; metacycM:His-tRNA-2-O-MeAdenosine4), C11H13N5O10P2*2, charge -2, SMILES [*]OP(=O)([O-])OC[C@H]1O[C@@H](N2C=NC3=C(N)N=CN=C32)[C@H](OC)[C@@H]1OP(=O)([O-])O[*]
- H(+) (MNXM1; mnx:PROTON), H, charge 1, SMILES [H+]
- S-adenosyl-L-methionine (MNXM1363767; chebi:59789), C15H23N6O5S, charge 1, SMILES C[S+](CC[C@H]([NH3+])C(=O)[O-])C[C@H]1O[C@@H](N2C=NC3=C2N=CN=C3N)[C@H](O)[C@@H]1O
- an adenosine4 in tRNAHis (MNXM18463; metacycM:His-tRNA-Adenosine4), C10H11N5O10P2*2, charge -2, SMILES [*]OP(=O)([O-])OC[C@H]1O[C@@H](N2C=NC3=C(N)N=CN=C32)[C@H](O)[C@@H]1OP(=O)([O-])O[*]
EC numbers: 2.1.1.225 (tRNA:m(4)X modification enzyme)

The same reaction in each source database:
- MetaCyc RXN-12479: S-adenosyl-L-methionine + an adenosine4 in tRNAHis => S-adenosyl-L-homocysteine + a 2'-O-methyladenosine4 in tRNAHis + H+
- ModelSEED rxn22939 (TRM13; RXN-12479.c; S-adenosyl-L-methionine:tRNAPro/His/Gly(GCC) (cytidine/adenosine4-2'-O)-methyltransferase; Trm13p; tRNA:Xm4 modification enzyme; tRNA:m4X modification enzyme): S-Adenosyl-L-methionine + His-tRNA-Adenosine4 = S-Adenosyl-homocysteine + H+ + His-tRNA-2-O-MeAdenosine4
